Relations of Homo sapiens RPL7L1P3 in Comparative Toxicogenomics Database, through Pathway Commons

RPL7L1P3 is affected by benzo[a]pyrene [PMID 32234424].